Equation: beta-amyrin + 2 reduced [NADPH--hemoprotein reductase] + 2 O2 = 11-oxo-beta-amyrin + 2 oxidized [NADPH--hemoprotein reductase] + 3 H2O + 2 H(+)
Left side:
- beta-amyrin [β-amyrin]: CHEBI:10352; formula C30H50O, charge 0; SMILES CC1(C)CC[C@]2(C)CC[C@]3(C)C(=CC[C@@H]4[C@@]5(C)CC[C@H](O)C(C)(C)[C@@H]5CC[C@]43C)[C@@H]2C1
- 2 x reduced [NADPH--hemoprotein reductase]: GENERIC:11964; reactive part FMNH2 (CHEBI:57618)
- 2 x O2 [dioxygen]: CHEBI:15379; formula O2, charge 0; SMILES O=O
Right side:
- 11-oxo-beta-amyrin [11-oxo-β-amyrin]: CHEBI:63184; formula C30H48O2, charge 0; SMILES CC1(C)CC[C@]2(C)CC[C@]3(C)C(=CC(=O)[C@@H]4[C@@]5(C)CC[C@H](O)C(C)(C)[C@@H]5CC[C@]43C)[C@@H]2C1
- 2 x oxidized [NADPH--hemoprotein reductase]: GENERIC:11965; reactive part FMN (CHEBI:58210)
- 2 x H(+) [hydron]: CHEBI:15378; formula H, charge 1; SMILES [H+]
- 3 x H2O [water]: CHEBI:15377; formula H2O, charge 0; SMILES O
Reaction SMILES (left to right): [H][C@]12CC=C3[C@]4([H])CC(C)(C)CC[C@]4(C)CC[C@@]3(C)[C@]1(C)CC[C@@]1([H])C(C)(C)[C@@H](O)CC[C@]21C.CC1=C(C)C=C2C(=C1)NC1=C(NC(=O)NC1=O)N2C[C@H](O)[C@H](O)[C@H](O)COP(=O)([O-])[O-].CC1=C(C)C=C2C(=C1)NC1=C(NC(=O)NC1=O)N2C[C@H](O)[C@H](O)[C@H](O)COP(=O)([O-])[O-].O=O.O=O>>[H][C@]12C(=O)C=C3[C@]4([H])CC(C)(C)CC[C@]4(C)CC[C@@]3(C)[C@]1(C)CC[C@@]1([H])C(C)(C)[C@@H](O)CC[C@]21C.CC1=C(C)C=C2C(=C1)/N=C1/C(=O)[N-]C(=O)N=C1N2C[C@H](O)[C@H](O)[C@H](O)COP(=O)([O-])[O-].CC1=C(C)C=C2C(=C1)/N=C1/C(=O)[N-]C(=O)N=C1N2C[C@H](O)[C@H](O)[C@H](O)COP(=O)([O-])[O-].[H]O[H].[H]O[H].[H]O[H].[H+].[H+]
Status: approved, chemically balanced.

Enzymes curated in Swiss-Prot (1 proteins, 1 organisms):
- Glycyrrhiza uralensis (Chinese licorice) (Glycyrrhiza shiheziensis): CYP88D6 (B5BSX1; experimental; PMID:18779566)

Literature: PMID:18779566

Enzyme classification: EC 1.14.14.152, beta-amyrin 11-oxidase
Gene Ontology function: GO:0102289 beta-amyrin 11-oxidase activity
Cross-references: MetaCyc RXN-12680; KEGG R09817
Comment: Multi-step reaction: RHEA:31715 + RHEA:31719.
Rhea entry RHEA:31711.
